Pathway figure: Schema of the Stat3-promoter TA-Rluc-RFP (pS3/RR) reporter construct
Paper: Imaging of STAT3 Signaling Pathway During Mouse Embryonic Stem Cell Differentiation. Xiaoyan Xie, et al. Stem Cells Dev. 2009 Mar;18(2):205-214. PMC3133564, F1
Possible Homo sapiens genes, matched automatically to the figure's text: JAK2, LIF, STAT3, JAK3, TYK2, JAK1, TRIM27

Caption: Schema of the Stat3-promoter TA-Rluc-RFP (pS3/RR) reporter construct. (A) Schematic diagram of lentiviral vector carrying the STAT3 reporter gene (pS3/RR). Purple bricks are the STAT3-recognition sequence (TGCTTCCCGAACGT), within which TTCCCGAA is the STAT3 specific–binding element. A fusion reporter gene with renilla luciferase (Rluc) and red fluorescence protein (RFP) is driven by 7 repeat of STAT3-recognition sequence (enhancer) and a small TA promoter (from the herpes simplex virus thymidine kinase promoter). The expression of this cassette is specific for activated STAT3. A separate cassette with human cytomegalovirus immediate-early promoter (CMV promoter)-driving green fluorescence protein (GFP) is included as internal transfection control. (LTR, long-terminal repeat; RRE, Rev-responsive element; FLAP, central DNA flap; CMV, cytomegalovirus; WRE, woodchuck hepatitis virus posttranscriptional regulatory element; SIN LTR, self-inactivating long terminal repeat.) (B) Schematic for noninvasive imaging of STAT3 activity. JAK kinases are phosphorylated by a cell surface receptor tyrosine kinases in response to cytokine activation. JAK kinases can then phosphorylate STAT3, which bind to the STAT3 DNA-binding sequence to activate the reporter construct.
